Pathway figure: PI3K/mTOR Pathway Is Targeted by Rare Germline Variants in Patients with Both Melanoma and Renal Cell Carcinoma
Paper: The PI3K/mTOR Pathway Is Targeted by Rare Germline Variants in Patients with Both Melanoma and Renal Cell Carcinoma. Jean-Noël Hubert, et al. Cancers (Basel). 2021 May;13(9):2243. PMC8125037, F2
Candidate Homo sapiens genes, from OCR of the figure and alias matching: PTEN, GNAS, MC1R, MITF, SETD2, PBRM1, BAP1, STAT3, AKT1, MTOR, HIF1A, INO80, NFRKB, TSC1, TSC2
Candidate Mus musculus genes, from OCR of the figure and alias matching: H3, H2, Pten, Gnas, Mc1r, Mitf, Setd2, Pbrm1, Bap1, Stat3, Pik3cd, Akt1, Mtor, Hif1a, Ino80, Nfrkb, Tsc1, Tsc2

Caption: Overview of the PI3K/Akt/mTOR signaling pathway. Newly identified candidate genes are highlighted in bold. ° Established CMM-predisposing genes. * Established RCC-predisposing genes. RTKs: Receptor tyrosine kinases; H2, H3: histones. This figure was built from the “Pathways in clear cell renal cell carcinoma” pathway [] hosted on WikiPathways [].
